N(7)-methylguanine-tRNA biosynthesis in Brucella suis biovar 1 (strain 1330)

Class: tRNA modification

Member: tRNA (guanine-N(7)-)-methyltransferase, gene trmB (BR2161), UniProt Q8FXT6, EC 2.1.1.33
  guanosine(46) in tRNA + S-adenosyl-L-methionine = N(7)-methylguanosine(46) in tRNA + S-adenosyl-L-homocysteine [RHEA:42708]
  Evidence for the pathway: by sequence model
